DHRS4 (Homo sapiens): relations recorded in Recon X
Pathway Commons derived these pairs by rule from the database's reactions. Any PMIDs belong to those reactions, and may not test the pair.

DHRS4 catalyses a step that follows the step catalysed by ACSL1 [PMID 8244977, 8847485, 9784915, 9862787]; ACSL3 [PMID 8244977, 8847485, 9784915, 9862787]; ACSL4 [PMID 8244977, 8847485, 9784915, 9862787]; ACSL5 [PMID 8244977, 8847485, 9784915, 9862787]; ALDH1B1 [PMID 8847485, 9799565, 9862787, 11368003]; ALDH2 [PMID 8847485, 9799565, 9862787, 11368003]; ALDH7A1 [PMID 8847485, 9799565, 9862787, 11368003]; GSTK1 [PMID 8244977, 9799565, 9862787, 11368003]; GSTZ1 [PMID 8244977, 9799565, 9862787, 11368003]; MGST1 [PMID 8244977, 9799565, 9862787, 11368003]; SLC27A2 [PMID 8244977, 8847485, 9784915, 9862787].
DHRS4 catalyses a step that precedes the step catalysed by ACSL1 [PMID 8244977, 8847485, 9784915, 9862787]; ACSL3 [PMID 8244977, 8847485, 9784915, 9862787]; ACSL4 [PMID 8244977, 8847485, 9784915, 9862787]; ACSL5 [PMID 8244977, 8847485, 9784915, 9862787]; ALDH1B1 [PMID 8847485, 9799565, 9862787, 11368003]; ALDH2 [PMID 8847485, 9799565, 9862787, 11368003]; ALDH7A1 [PMID 8847485, 9799565, 9862787, 11368003]; GSTK1 [PMID 8244977, 9799565, 9862787, 11368003]; GSTZ1 [PMID 8244977, 9799565, 9862787, 11368003]; MGST1 [PMID 8244977, 9799565, 9862787, 11368003]; SLC27A2 [PMID 8244977, 8847485, 9784915, 9862787].
DHRS4 controls consumption of (6E,8Z,11Z,14Z,17Z)-5-oxoicosapentaenoic acid [PMID 8847485]; 10,11-dihydro-12-oxo-LTB4 [PMID 8244977, 9862787]; 11,12-dihydro-(12R)-hydroxyleukotriene C4 [PMID 8244977]; 11,12-dihydro-12-oxoleukotriene C4 [PMID 8244977]; 12-Oxo-20-carboxy-leukotriene B4 [PMID 8244977, 9862787]; 12-dehydro-leukotriene B4(1-) [PMID 9799565, 9862787, 11368003]; 12-oxo-10,11-dihydro-20-COOH-LTB4 [PMID 8244977, 9862787]; 20-COOH-10,11-dihydro-LTB4 [PMID 8847485, 9862787]; 5(S)-HETE [PMID 1326548, 7929234]; 5-HEPE [PMID 8847485]; leukotriene B4(1-) [PMID 1326548, 7929234, 9799565, 9862787, 11368003].
DHRS4 controls production of (6E,8Z,11Z,14Z,17Z)-5-oxoicosapentaenoic acid [PMID 8847485]; 10,11-dihydro-12-oxo-LTB4 [PMID 8244977, 9862787]; 11,12-dihydro-(12R)-hydroxyleukotriene C4 [PMID 8244977]; 11,12-dihydro-12-oxoleukotriene C4 [PMID 8244977]; 12-Oxo-20-carboxy-leukotriene B4 [PMID 8244977, 9862787]; 12-dehydro-leukotriene B4(1-) [PMID 9799565, 9862787, 11368003]; 12-oxo-10,11-dihydro-20-COOH-LTB4 [PMID 8244977, 9862787]; 20-COOH-10,11-dihydro-LTB4 [PMID 8847485, 9862787]; 5(S)-HETE [PMID 1326548, 7929234]; 5-HEPE [PMID 8847485]; leukotriene B4(1-) [PMID 1326548, 7929234, 9799565, 9862787, 11368003].